An enzyme

Reaction:
UDP-N-acetyl-alpha-D-glucosamine + Mur2Ac(oyl-L-Ala-gamma-D-Glu-L-Lys-D-Ala-D-Ala)-diphosphoundecaprenol = UDP + beta-D-GlcNAc-(1->4)-Mur2Ac(oyl-L-Ala-gamma-D-Glu-L-Lys-D-Ala-D-Ala)-diphosphoundecaprenol

Reactions in KEGG:
Undecaprenyl-diphospho-N-acetylmuramoyl-L-alanyl-D-glutamyl-meso-2,6-diaminopimeloyl-D-alanyl-D-alanine + UDP-N-acetyl-alpha-D-glucosamine <=> Undecaprenyl-diphospho-N-acetylmuramoyl-(N-acetylglucosamine)-L-alanyl-D-glutamyl-meso-2,6-diaminopimeloyl-D-alanyl-D-alanine + UDP (R05032)
G10551 + UDP-N-acetyl-D-glucosamine <=> G10550 + UDP (R06172)
G10552 + UDP-N-acetyl-D-glucosamine <=> G10553 + UDP (R06173)
G10556 + UDP-N-acetyl-D-glucosamine <=> G10555 + UDP (R06174)
MurAc(oyl-L-Ala-D-gamma-Glu-L-Lys-D-Ala-D-Ala)-diphospho-undecaprenol + UDP-N-acetyl-alpha-D-glucosamine <=> Undecaprenyl-diphospho-N-acetylmuramoyl-(N-acetylglucosamine)-L-alanyl-gamma-D-glutamyl-L-lysyl-D-alanyl-D-alanine + UDP (R05662)

Substrates:
UDP-N-acetyl-alpha-D-glucosamine; Mur2Ac(oyl-L-Ala-gamma-D-Glu-L-Lys-D-Ala-D-Ala)-diphosphoundecaprenol

Products:
UDP; beta-D-GlcNAc-(1->4)-Mur2Ac(oyl-L-Ala-gamma-D-Glu-L-Lys-D-Ala-D-Ala)-diphosphoundecaprenol

Pathways:
Peptidoglycan biosynthesis (map00550)
Metabolic pathways (map01100)

Name of this enzyme: undecaprenyldiphospho-muramoylpentapeptide beta-N-acetylglucosaminyltransferase
EC 2.4.1.227
Class: Transferases > Glycosyltransferases > Hexosyltransferases
Systematic name: UDP-N-acetyl-alpha-D-glucosamine:N-acetyl-alpha-D-muramyl(oyl-L-Ala-gamma-D-Glu-L-Lys-D-Ala-D-Ala)-diphosphoundecaprenol 4-beta-N-acetylglucosaminlytransferase (configuration-inverting)
Also called: MurG transferase; UDP-N-D-glucosamine:N-acetyl-alpha-D-muramyl(oyl-L-Ala-gamma-D-Glu-L-Lys-D-Ala-D-Ala)-diphosphoundecaprenol beta-1,4-N-acetylglucosaminlytransferase; UDP-N-acetyl-D-glucosamine:N-acetyl-alpha-D-muramyl(oyl-L-Ala-gamma-D-Glu-L-Lys-D-Ala-D-Ala)-diphosphoundecaprenol 4-beta-N-acetylglucosaminlytransferase

Comment:
The enzyme also works when the lysine residue is replaced by meso-2,6-diaminoheptanedioate (meso-2,6-diaminopimelate, A2pm) combined with adjacent residues through its L-centre, as it is in Gram-negative and some Gram-positive organisms. The undecaprenol involved is ditrans,octacis-undecaprenol (for definitions, {iupac/misc/prenol#p6::click here}).

Orthologs:
UDP-N-acetylglucosamine--N-acetylmuramyl-(pentapeptide) pyrophosphoryl-undecaprenol N-acetylglucosamine transferase (murG, K02563): Arabidopsis AT1G73740; E. coli murG

History:
EC 2.4.1.227 created 2002

References:
van Heijenoort J. Recent advances in the formation of the bacterial peptidoglycan monomer unit. Nat Prod Rep 18:503-19 (2001) PMID:11699883
